SGK1
Rattus norvegicus, iPTMnet

Note: the organism is that of the substrates

Substrates (phosphorylation sites) (2):
- Creb1 (cAMP responsive element binding protein 1): S119 (UniProt); PMID 1646483
- Apbb1 (amyloid beta precursor protein binding family B member 1): S611 (UniProt); PMID 18304449
